Candidate Homo sapiens genes, from OCR of the figure and alias matching: HRG, PDK1, TSC2, RHEB, ERBB3, ERBB4, ERBB2
Candidate Mus musculus genes, from OCR of the figure and alias matching: Hrg, Pdk1, Rictor, Tsc2, Rheb, Erbb3, Erbb4, Erbb2

Caption: Model for HRG-mediated signaling via mTORC2 to mTORC1. HRG/ErbB2 signals through an mTORC2-dependent pathway to phosphorylate AKT (S473). This phosphorylation precedes the phosphorylation at AKT (T308) by PDK1. Once AKT is fully activated, it phosphorylates TSC2 on multiple sites, sequestering TSC2 away from Rheb, allowing Rheb to activate mTORC1.
Paper: Identification of mTORC2 as a Necessary Component of HRG/ErbB2-dependent Cellular Transformation. Miao-chong J. Lin, et al. Mol Cancer Res. ;12(6):940-952. PMC4058364, F7
Pathway figure: HRG-mediated signaling via mTORC2 to mTORC1
